Xpo1: innate immunity interactions
Curated in InnateDB. Organism: Mus musculus.

- Eed interacts with Xpo1 (physical association). coimmunoprecipitation, stem cell, embryo, PMID 24457600; affinity chromatography technology, PMID 24457600